Differentially expressed genes in the PAI-1 KO injured tendon that contribute to the activation of the canonical PTEN Signaling pathway at 2-weeks post injury
Transcriptomic Analysis of Cellular Pathways in Healing Flexor Tendons of Plasminogen Activator Inhibitor 1 (PAI-1/Serpine1) Null Mice. Margaret A. T. Freeberg, et al. J Orthop Res. ;38(1):43-58. PMC7364818, F7

Differentially expressed genes in the PAI-1 KO injured tendon that contribute to the activation of the canonical PTEN Signaling pathway at 2-weeks post injury. A total of 10 transcripts from this dataset were associated with the activation of the PTEN canonical pathway: BCL2 (−1.461), BCL2L1 (−1.106), BMPR1B (−1.324), CBL (−1.09), EGFR (1.365), FOXO1 (−1.03), ITGA2 (−2.395), PIK3CB (−1.99), RAP2B (1.583), TGFBR1 (−1.076). Numbers in parenthesis by the gene symbols indicate the expression log2FC (Expression False Discovery Rate (q-value) <10−3). The cellular localization of genes in the canonical PTEN Signaling pathway was illustrated using IPA Path Designer. Red color indicates upregulated gene expression and green color represents downregulated gene expression in PAI-KO injured tendon at 2 weeks (compared with uninjured PAI-1 KO tendon). The types of molecules are annotated in the legend. The Molecule Activity Predictor (MAP) tool was used to predict in silico the upstream and downstream effects of these gene expression changes. Orange indicates predicted activation and blue indicates predicted inhibition.Entrez Gene Name: BCL2 (BCL2, apoptosis regulator); BCL2L1 (BCL2 like 1); BMPR1B (bone morphogenetic protein receptor type 1B); CBL (Cbl proto-oncogene); EGFR (epidermal growth factor receptor); FOXO1 (forkhead box O1); ITGA2 (integrin subunit alpha 2); PIK3CB (phosphatidylinositol-4,5-bisphosphate 3-kinase catalytic subunit beta); RAP2B (a plasma membrane enzyme, member of RAS oncogene family); TGFBR1 (transforming growth factor beta receptor 1).

Automatic matches of the figure's words to Homo sapiens gene names (unchecked): PTEN, PREX2, MAG, CASP3, MAST2, PDK1, BAD
